Transcription factor: SCD5 (stearoyl-CoA desaturase 5)
Species: Homo sapiens
Database: OmniPath curated transcription factor targets

Targets, with the resources that list them (1):
- EGR2 (early growth response 2): TRRUST; PMID 22510410
